Curated chemical-gene interactions, Comparative Toxicogenomics Database
Organism: Mus musculus

Interactions in context:
- LIPC gene mutant form results in decreased abundance of the compound (PMID 24777581)
- LIPG gene mutant form results in decreased abundance of the compound (PMID 24777581)

Compound: 1-stearoyl-2-linoleoyl-sn-glycerol (MeSH C097357)
